Pathway: D-alanine biosynthesis
Organism: Pectobacterium atrosepticum (strain SCRI 1043 / ATCC BAA-672) (Erwinia carotovora subsp. atroseptica)

Class: Amino-acid biosynthesis

Sub-pathway: D-alanine from L-alanine
Step 1 of 1: Alanine racemase, gene alr (ECA3665), UniProt Q3V7N2, EC 5.1.1.1
  L-alanine = D-alanine [RHEA:20249]
  Cofactors: pyridoxal 5'-phosphate
  Evidence for the pathway: by sequence model
